RHEA:61496: an inositol-1-phospho-N-(2-hydroxy-very-long-chain fatty acyl)-4R-hydroxysphingoid base + GDP-alpha-D-mannose = an alpha-D-mannosyl-(1<->6)-1D-myo-inositol-1-phospho-N-(2-hydroxy-very-long-chain fatty acyl)-(R)-4-hydroxysphingoid base + GDP + H(+)

Participants:
- an inositol-1-phospho-N-(2-hydroxy-very-long-chain fatty acyl)-4R-hydroxysphingoid base [inositol-1-phospho-N-(2-hydroxy-very-long-chain fatty acyl)-4R-hydroxysphingoid base(1−)]: CHEBI:144720; formula C12H21NO13PR2, charge -1; SMILES [1*][C@@H](O)[C@@H](O)[C@H](COP(=O)([O-])O[C@@H]1[C@H](O)[C@H](O)[C@@H](O)[C@H](O)[C@H]1O)NC(=O)C([2*])O
- GDP-alpha-D-mannose [GDP-α-D-mannose(2−)]: CHEBI:57527; formula C16H23N5O16P2, charge -2; SMILES Nc1nc2c(ncn2[C@@H]2O[C@H](COP(=O)([O-])OP(=O)([O-])O[C@H]3O[C@H](CO)[C@@H](O)[C@H](O)[C@@H]3O)[C@@H](O)[C@H]2O)c(=O)[nH]1
- an alpha-D-mannosyl-(1<->6)-1D-myo-inositol-1-phospho-N-(2-hydroxy-very-long-chain fatty acyl)-(R)-4-hydroxysphingoid base [α-D-mannosyl-(1↔6)-1D-myo-inositol-1-phospho-N-(2-hydroxy-very-long-chain fatty acyl)-(R)-4-hydroxysphingoid base(1−)]: CHEBI:155932; formula C18H31NO18PR2, charge -1; SMILES *C(O)C(=O)N[C@@H](COP(=O)([O-])O[C@@H]1[C@H](O)[C@H](O)[C@@H](O)[C@H](O)[C@H]1O[C@H]1O[C@H](CO)[C@@H](O)[C@H](O)[C@@H]1O)[C@H](O)[C@@H](*)O
- GDP [GDP(3−)]: CHEBI:58189; formula C10H12N5O11P2, charge -3; SMILES Nc1nc2c(ncn2[C@@H]2O[C@H](COP(=O)([O-])OP(=O)([O-])[O-])[C@@H](O)[C@H]2O)c(=O)[nH]1
- H(+) [hydron]: CHEBI:15378; formula H, charge 1; SMILES [H+]
Reaction SMILES (left to right): [1*][C@@H](O)[C@@H](O)[C@H](COP(=O)([O-])O[C@@H]1[C@H](O)[C@H](O)[C@@H](O)[C@H](O)[C@H]1O)NC(=O)C([2*])O.NC1=NC2=C(N=CN2[C@@H]2O[C@H](COP(=O)([O-])OP(=O)([O-])O[C@H]3O[C@H](CO)[C@@H](O)[C@H](O)[C@@H]3O)[C@@H](O)[C@H]2O)C(=O)N1>>*C(O)C(=O)N[C@@H](COP(=O)([O-])O[C@@H]1[C@H](O)[C@H](O)[C@@H](O)[C@H](O)[C@H]1O[C@H]1O[C@H](CO)[C@@H](O)[C@H](O)[C@@H]1O)[C@H](O)[C@@H](*)O.NC1=NC2=C(N=CN2[C@@H]2O[C@H](COP(=O)([O-])OP(=O)([O-])[O-])[C@@H](O)[C@H]2O)C(=O)N1.[H+]
Status: approved, chemically balanced.
Specific form of: an inositol-1-phospho-N-(2-hydroxyacyl)-4R-hydroxysphingoid base + GDP-alpha-D-mannose = an alpha-D-mannosylinositol-1-phospho-N-(2-hydroxyacyl)-4R-hydroxysphingoid base + GDP + H(+) (RHEA:66292)
General form of 1 reaction(s):
- a 1D-myo-inositol-1-phospho-N-[(R)-2-hydroxy-very-long-chain fatty acyl]-(R)-4-hydroxysphingoid base + GDP-alpha-D-mannose = an alpha-D-mannosyl-(1<->6)-1D-myo-inositol-1-phospho-N-[(R)-2-hydroxy-very-long-chain fatty acyl]-(R)-4-hydroxysphingoid base + GDP + H(+) (RHEA:64596)

Literature: PMID:9323360, PMID:12954640
